CES2 (Homo sapiens): relations recorded in Recon X
The pairs below are inferred automatically from reactions and complexes. Any citations are for those, not for the pair itself.

CES2 catalyses a step that precedes the step catalysed by AADAC [PMID 8063807, 9169443].
CES2 controls consumption of cocaine(1+) [PMID 9169443].
CES2 controls production of benzoate [PMID 9169443]; ecgoninium methyl ester(1+) [PMID 9169443].